Organism: Mus musculus

Ligands in cell-cell communication lists:
- Adcyap1 (Pituitary adenylate cyclase-activating polypeptide): listed by NicheNet v1; predicted
- Adm (Pro-adrenomedullin): listed by NicheNet v1; predicted
- Adm2 (Protein ADM2): listed by NicheNet v1; predicted
- Avp (Vasopressin-neurophysin 2-copeptin): listed by NicheNet v1; predicted
- Calca (Calcitonin gene-related peptide 1): listed by NicheNet v1; predicted
- Calcb (Calcitonin gene-related peptide 2): listed by NicheNet v1; predicted
- Cga (Glycoprotein hormones alpha chain): listed by NicheNet v1; predicted
- Cholic acid: listed by MEBOCOST; metabolite receptor
- Crh (Corticotropin-releasing hormone): listed by NicheNet v1; predicted
- Deoxycholic acid: listed by MEBOCOST; metabolite receptor
- Fshb (Follitropin subunit beta): listed by NicheNet v1; predicted
- Gcg (Pro-glucagon): listed by NicheNet v1; predicted
- Ghrh (Somatoliberin): listed by NicheNet v1; predicted
- Gip (Gastric inhibitory polypeptide): listed by NicheNet v1; predicted
- Iapp (Islet amyloid polypeptide): listed by NicheNet v1; predicted
- Insl3 (Insulin-like 3): listed by NicheNet v1; predicted
- Lhb (Lutropin subunit beta): listed by NicheNet v1; predicted
- Lithocholic acid: listed by MEBOCOST; metabolite receptor; PMID 26567894, 29290621, 27765751
- Pomc (Pro-opiomelanocortin): listed by NicheNet v1; predicted
- Pth (Parathyroid hormone): listed by NicheNet v1; predicted
- Pthlh (Parathyroid hormone-related protein): listed by NicheNet v1; predicted
- Rln1 (Prorelaxin 1): listed by NicheNet v1; predicted
- Rln3 (Relaxin-3): listed by NicheNet v1; predicted
- Sct (Secretin): listed by NicheNet v1; predicted
- Tshb (Thyrotropin subunit beta): listed by NicheNet v1; predicted
- Vip (VIP peptides): listed by NicheNet v1; predicted

Receptor: Gpbar1
Protein name: G protein-coupled bile acid receptor 1